Organism: Rhizobiales
Source: RegPrecise 3
Regulator type: RNA regulatory element
Genomes: Mesorhizobium loti MAFF303099 (13 genes); Rhizobium sp. NGR234 (8 genes); Brucella melitensis 16M (11 genes); Xanthobacter autotrophicus Py2 (5 genes); Agrobacterium tumefaciens str. C58 (Cereon) (12 genes); Rhizobium leguminosarum bv. viciae 3841 (8 genes); Bradyrhizobium japonicum USDA 110 (4 genes); Rhodopseudomonas palustris CGA009 (5 genes); Mesorhizobium sp. BNC1 (9 genes); Sinorhizobium meliloti 1021 (8 genes); Bradyrhizobium sp. BTAi1 (2 genes); Nitrobacter winogradskyi Nb-255 (5 genes); Rhizobium etli CFN 42 (8 genes); Azorhizobium caulinodans ORS 571 (2 genes)

Regulated gene orthologs, most conserved first:
- thiE (Thiamin-phosphate pyrophosphorylase (EC 2.5.1.3)): 11 of 14 genomes (mll5789, NGR_b02900, BMEI1736, Xaut_2226, Atu3289, pRL110442, blr6658, RPA3576, SMb20618, Nwi_2467, RHE_PB00079)
- thiC (Thiamin biosynthesis protein ThiC): 10 of 14 genomes (mll5795, NGR_b02930, Xaut_3515, Atu2569, pRL100148, RPA3577, SMb20615, Nwi_2468, RHE_PB00082, AZC_2607)
- thiO (Glycine oxidase ThiO (EC 1.4.3.19)): 10 of 14 genomes (mll5793, BMEI1733, Xaut_2223, Atu2568, blr6655, RPA3573, SMb20616, BBta_6222, Nwi_2464, RHE_PB00081)
- thiG (Thiazole biosynthesis protein ThiG): 10 of 14 genomes (mll5790, NGR_b02910, BMEI1735, Xaut_2225, Atu2566, blr6657, RPA3575, SMb20617, Nwi_2466, RHE_PB00080)
- thiS (Thiamine biosynthesis protein ThiS): 8 of 14 genomes (msl5792, BMEI1734, Xaut_2224, Atu2567, bsr6656, RPA3574, BBta_6223, Nwi_2465)
- thiD (Phosphomethylpyrimidine kinase (EC 2.7.4.7)): 7 of 14 genomes (mll5788, NGR_b18410, BMEI1732, Atu3290, pRL110441, SMb20962, AZC_1826)
- thiB (Thiamin ABC transporter, substrate-binding component): 6 of 14 genomes (mll3867, NGR_c32610, BMEI0285, Atu2714, Meso_3259, SMc03869)
- thiP (Thiamin ABC transporter, transmembrane component): 6 of 14 genomes (mll3865, NGR_c32620, BMEI0284, Atu2713, Meso_3260, SMc03870)
- thiQ (Thiamin ABC transporter, ATPase component): 6 of 14 genomes (mll3864, NGR_c32630, BMEI0283, Atu2712, Meso_3261, SMc03871)
- thiX (Hydroxymethylpyrimidine ABC transporter, transmembrane component): 3 of 14 genomes (mll1758, RL4400, RHE_CH03864)
- thiZ (Hydroxymethylpyrimidine ABC transporter, ATPase component): 3 of 14 genomes (mll1757, RL4401, RHE_CH03865)
- thiY (Hydroxymethylpyrimidine ABC transporter, substrate-binding component): 3 of 14 genomes (mll1755, RL4402, RHE_CH03866)
- thiM (Hydroxyethylthiazole kinase (EC 2.7.1.50)): 3 of 14 genomes (Atu3288, pRL110443, RHE_PE00337)
- ykoF (Additional substrate-binding component of thiamin-regulated ECF transporter for HydroxyMethylPyrimidine): 2 of 14 genomes (mll1759, RL4399)
- thiY1 (Hydroxymethylpyrimidine ABC transporter, substrate-binding component): 2 of 14 genomes (BMEI1737, Atu3287)
- thiX1 (Hydroxymethylpyrimidine ABC transporter, transmembrane component): 2 of 14 genomes (BMEI1739, Atu3286)
- thiOS (Glycine oxidase ThiO (EC 1.4.3.19) / thiamine biosynthesis protein ThiS): 1 of 14 genomes (NGR_b02920)
- tenA (Thiaminase II (EC 3.5.99.2)): 1 of 14 genomes (BMEI1738)

Regulog: TPP - Rhizobiales
Biological process: Thiamine biosynthesis
Effector: Thiamine pyrophosphate
Regulator family: RF00059
